Malyl-CoA and Itaconyl-CoA inhibit the methylmalonyl-CoA mutase activity of MMUT (Human)
Organism: Homo sapiens
Type: Gene Ontology causal activity model
Gene products: MCEE, MMUT, PCCA

Activities:
1. propionyl-CoA carboxylase activity, enabled by PCCA [direct assay, mutant phenotype: PMID 6765947, PMID 8434582]
   occurs in: mitochondrial matrix [PMID 16023992]
   output: (S)-methylmalonyl-CoA(5-)
   part of: succinyl-CoA biosynthetic process [PMID 8434582]

2. methylmalonyl-CoA epimerase activity, enabled by MCEE [direct assay: PMID 11481338]
   (S)-methylmalonyl-CoA(5-) => (R)-methylmalonyl-CoA(5-)
   occurs in: mitochondrion [PMID 11481338]
   part of: succinyl-CoA biosynthetic process [PMID 11481338]

3. methylmalonyl-CoA mutase activity, enabled by MMUT [direct assay: PMID 1978672, PMID 21138732]
   (R)-methylmalonyl-CoA(5-) => succinyl-CoA(5-) [PMID 1978672, PMID 21138732]
   occurs in: mitochondrion [PMID 28943303]
   part of: succinyl-CoA biosynthetic process [PMID 1978672]
   small-molecule inhibitor (-): (3S)-3-carboxy-3-hydroxypropanoyl-CoA(5-); itaconyl-CoA(5-)